Reaction class: C1b-C1y:O2b+*+*-*+C1y+C1z:C2b-C1y; C2b-C1y:*-C1y:C1b+C2c-C1x+C1z; C2b-C1y:*-C2y:C1b+C2c-C1y+C1y; C2b-C2y:*-C1y:C1b+C2c-C1x+C2y; C2c-C1y:*-*:C1a+C1b+C2b-C1a+C1x+C1y; C2c-C1z:*-C1y:C1a+C1a+C2b-C1a+C1a+C1y
KEGG reaction class RC02699 (atom-type changes at the reaction centre, the different atoms and the matched atoms)

## Substrate-product pairs
trans,trans-Farnesyl diphosphate / Viridiflorene

## Reactions
trans,trans-Farnesyl diphosphate <=> Viridiflorene + Diphosphate (R09888)
